Calcium Oxalate
organism not stated, Comparative Toxicogenomics Database, MeSH D002129

Calcium Oxalate results in increased activity of protein:
- GGCX (PMID 9471053)
